microRNA 494
KEGG ortholog K17378
Symbol: MIR494

Pathways
  MicroRNAs in cancer (map05206)

Functional classification
  KEGG Orthology (KO) > Brite Hierarchies > RNA family > Non-coding RNAs
  Non-coding RNAs > Small non-coding RNA > Micro RNA

Genes in model organisms
  Homo sapiens (human): MIR494
  Mus musculus (house mouse): Mir494
  Rattus norvegicus (rat): Mir494

References
  Ohdaira H et al. MicroRNA-494 suppresses cell proliferation and induces senescence in A549 lung cancer cells. Cell Prolif 45:32-8 (2012) doi:10.1111/j.1365-2184.2011.00798.x
